Organism: Escherichia coli K-12 MG1655
General function: response to acidic pH

Gene Ontology
Function: cytoplasm; response to acidic pH

Protein: Uncharacterized protein YqgB (yqgB, b2939, UniProt P64567)